# hsa-mir-126-5p
Type: microRNA
Organism: Homo sapiens
Identifier: URS00001D69F6_9606

Targets:
- hsa-mir-126-5p (microRNA) represses the expression of ADGRE5 by post transcriptional regulation. PMID 24274104
- hsa-mir-126-5p (microRNA) represses the expression of CXCL12 by post transcriptional regulation. PMID 25015105
- hsa-mir-126-5p (microRNA) represses the expression of SPRED1 by post transcriptional regulation. PMID 18694565
- hsa-mir-126-5p (microRNA) represses the expression of VCAM1 by post transcriptional regulation. PMID 25015105